Sec-independent protein translocase protein TatB (tatB, b3838, UniProt P69425)

Organism: Escherichia coli K-12 MG1655
General function: protein transport by the Tat complex
Specific function: Part of the twin-arginine translocation (Tat) system that transports large folded proteins containing a characteristic twin-arginine motif in their signal peptide across membranes. Together with TatC, TatB is part of a receptor directly interacting with Tat signal peptides. TatB may form an oligomeric binding site that transiently accommodates folded Tat precursor proteins before their translocation.

Gene Ontology:
Function: identical protein binding; integral component of plasma membrane; intracellular; intracellular protein transmembrane transport; protein secretion; protein transport by the Tat complex; proton motive force dependent protein transmembrane transporter activity; TAT protein transport complex